Slc22a4 (MGI:MGI:1353479)
GO-CAM causal activity model. Organism: Mus musculus.

Annotated activities:
- Slc22a4 has carnitine transmembrane transporter activity [direct assay: PMID 11010964]
- Slc22a4 acts causally upstream of or within triglyceride metabolic process [genetic interaction: PMID 10655497]
- Slc22a4 acts causally upstream of or within carnitine metabolic process [genetic interaction: PMID 10655497]
- Slc22a4 acts causally upstream of or within quaternary ammonium group transport [direct assay: PMID 11010964]
- Slc22a4 acts causally upstream of or within carnitine transport [sequence orthology: GO_REF:0000008]
Other statements:
- Slc22a4 (located in mitochondrion (part of brain)) [high throughput direct assay: PMID 14651853]
- Slc22a4 (located in mitochondrion (part of heart)) [direct assay: PMID 16729965]
- Slc22a4 (located in mitochondrion (part of heart)) [high throughput direct assay: PMID 14651853]
- Slc22a4 (located in mitochondrion (part of liver)) [high throughput direct assay: PMID 14651853]
- Slc22a4 (located in mitochondrion (part of metanephros)) [high throughput direct assay: PMID 14651853]
- Slc22a4 (located in mitochondrion) [high throughput direct assay: PMID 18614015]